A compound

Properties:
* Formula: C24H38N7O17P3S
* Exact mass: 821.1258
* Mol weight: 821.58

Reactions:
* Propanoyl-CoA + NADP+ <=> this compound + NADPH + H+ (R00919, EC 1.3.1.84, 1.3.1.-)
* Lactoyl-CoA <=> this compound + H2O (R02963, EC 4.2.1.54)
* 3-Hydroxypropionyl-CoA <=> this compound + H2O (R03045, EC 4.2.1.116, 4.2.1.17)
* beta-Alanyl-CoA <=> this compound + Ammonia (R03046, EC 4.3.1.6)
* Electron-transferring flavoprotein + Propanoyl-CoA <=> Reduced electron-transferring flavoprotein + this compound (R04432, EC 1.3.8.1)
* Acetyl-CoA + Acrylic acid <=> Acetate + this compound (R05509, EC 2.8.3.12)
* Propanoyl-CoA + NAD+ <=> this compound + NADH + H+ (R10161, EC 1.3.1.95)
* Propanoyl-CoA + Oxygen <=> this compound + Hydrogen peroxide (R12356, EC 1.3.3.6)
* S,S-Dimethyl-beta-propiothetin + ATP + CoA <=> Dimethyl sulfide + this compound + ADP + Orthophosphate (R13453)
* Acrylic acid <=> this compound (R13454)
* this compound <=> 3-Hydroxypropanoate (R13455)

Pathways:
* beta-Alanine metabolism (map00410)
* Propanoate metabolism (map00640)
* Styrene degradation (map00643)
* Carbon fixation pathways in prokaryotes (map00720)
* Sulfur metabolism (map00920)
* Metabolic pathways (map01100)
* Microbial metabolism in diverse environments (map01120)
* Carbon metabolism (map01200)
* Sulfur cycle (map01320)

Modules:
* Malonate semialdehyde pathway, propanoyl-CoA => acetyl-CoA (M00013)
* Hydroxypropionate-hydroxybutylate cycle (M00375)
* 3-Hydroxypropionate bi-cycle (M00376)
* Dimethylsulfoniopropionate (DMSP) degradation, cleavage pathway, DMSP => acrylate => acetyl-CoA (M00992)
* Dimethylsulfoniopropionate (DMSP) degradation, cleavage pathway, DMSP => propionyl-CoA (M00993)

Classification:
* Lipids > FA  Fatty acyls > FA07 Fatty esters > FA0705 Fatty acyl CoAs

The compound described above: Propenoyl-CoA
KEGG compound C00894
Also called: Acryloyl-CoA; Acrylyl-CoA

Cross-references:
* CAS: 5776-58-9
* PubChem: 4150
* ChEBI: 15513
* LIPIDMAPS: LMFA07050282
* J-GLOBAL: J1.210.753F
